# ATP:1-O-alkyl-sn-glycerol 3-phosphotransferase
KEGG reaction R04126

Equation:
ATP + 1-Alkyl-sn-glycerol <=> ADP + 1-Alkyl-sn-glycero-3-phosphate

Compounds:
- ATP (C00002, C10H16N5O13P3)
- ADP (C00008, C10H15N5O10P2)
- 1-Alkyl-sn-glycerol (C02773, C3H7O3R)
- 1-Alkyl-sn-glycero-3-phosphate (C03968, C3H8O6PR)

Substrate-product pairs:
- ATP / ADP (RC00002)
- 1-Alkyl-sn-glycerol / 1-Alkyl-sn-glycero-3-phosphate (RC00017)

Pathways:
- Ether lipid metabolism (map00565)

Enzymes:
- alkylglycerol kinase (EC 2.7.1.93)

Cross-references:
- RHEA: 16940
